Pathway figure: Integrative and schematic overview of the metabolite changes detected in B
Paper: 1H-NMR-Based Endometabolome Profiles of Burkholderia cenocepacia Clonal Variants Retrieved from a Cystic Fibrosis Patient during Chronic Infection. Ana S. Moreira, et al. Front Microbiol. 2016;7:2024. PMC5167703, F6
Automatic matches of the figure's words to Homo sapiens gene names (unchecked): MFAP1, WDTC1

Caption: Integrative and schematic overview of the metabolite changes detected in B. cenocepacia clonal isolates retrieved from the same CF patient. Statistically significant changes in the identified metabolites that were observed (white, gray, and black arrows) or not (white, gray, and black boxes) between the first isolate retrieved from the patient, IST439, and the late isolates IST4113 (white symbols), IST4129 (gray symbols) and IST4134 (black symbols) are shown (see key at the top left of the figure). The locus name of some of the genes and proteins with altered content in at least one of the late isolates compared with IST439 are also shown. This metabolic scheme was based on information gathered from KEGG PATHWAY Database (http://www.genome.jp/kegg/pathway.html), in BioCyc Database Collection (http://biocyc.org/) and in the metabolic reconstruction of B. cenocepacia J2315 ().
